C3: innate immunity interactions
Curated in InnateDB. Organism: Homo sapiens.

- C3 interacts with CD46 (physical association). solid phase assay, epithelial cell, ovary cell line, PMID 10960475; solid phase assay, epithelial cell, ovary cell line, PMID 8666815
- C3 interacts with CFH (physical association). solid phase assay, PMID 19050261
- C3 interacts with CR2 (physical association). nuclear magnetic resonance, PMID 19164292; solid phase assay, PMID 19164292
- C3 physically interacts with CD46 (physical interaction). pull down, PMID 2141838; enzyme linked immunosorbent assay, PMID 23086448
- C3 physically interacts with CR1 (physical interaction). pull down, PMID 2141838
- C3 physically interacts with Cfh (physical interaction). surface plasmon resonance, PMID 16023208
- C3 physically interacts with FH (physical interaction). surface plasmon resonance, PMID 21285368
- CFH physically interacts with C3 (physical interaction; CFH dna). surface plasmon resonance, PMID 16023208; pull down, PMID 11367533; pull down, PMID 9291131; nuclear magnetic resonance, PMID 21317894
- CTSG interacts with C3 (physical association; CTSG as enzyme, C3 as enzyme target). protease assay, PMID 24315997
- CTSL1 interacts with C3 (physical association; CTSL1 as enzyme, C3 as enzyme target). protease assay, PMID 24315997
- Cleavage reaction involving C3 and CD46 (protein cleavage; CD46 as cofactor, C3 as enzyme target). protease assay, PMID 11971006
- Cleavage reaction involving C3 and CFB (cleavage; CFB as enzyme, C3 as enzyme target). protease assay, PMID 17921140
- Cleavage reaction involving C3 and CFI (cleavage; CFI as enzyme, C3 as enzyme target). protease assay, PMID 16023208
- Cleavage reaction involving C3 and MASP1 (cleavage; MASP1 as enzyme, C3 as enzyme target). protease assay, PMID 11527969
- Cleavage reaction involving C3 and MASP2 (cleavage; MASP2 as enzyme, C3 as enzyme target). protease assay, PMID 11527969
- Complex of 103 interactors (physical association). anti bait coimmunoprecipitation, peripheral blood, PMID 22278372
- Complex of 3 interactors (physical association). x-ray crystallography, PMID 21285368
- Complex of 3 interactors (protein cleavage; CFI as enzyme, C3 as enzyme target, CD46 as cofactor). protease assay, PMID 2141838
- Complex of 3 interactors (protein cleavage; CFI as enzyme, C3 as enzyme target, CR1 as cofactor). protease assay, PMID 2141838
- ITGAX physically interacts with C3 (physical interaction). surface plasmon resonance, PMID 12554829; pull down, PMID 4062888
- ITGB2 interacts with C3 (physical association). pull down, neutrophil, blood, PMID 4062888